Teusink2006 - Genome-scale metabolic network of Lactobacillus plantarum (iBT721) (BioModels MODEL1507180045)

Teusink2006 - Genome-scale metabolic network of Lactobacillus plantarum (iBT721)

This model is described in the article:

Teusink B, Wiersma A, Molenaar D, Francke C, de Vos WM, Siezen RJ, Smid EJ.
J. Biol. Chem. 2006 Dec; 281(52): 40041-40048

Abstract:

A genome-scale metabolic model of the lactic acid bacterium Lactobacillus plantarum WCFS1 was constructed based on genomic content and experimental data. The complete model includes 721 genes, 643 reactions, and 531 metabolites. Different stoichiometric modeling techniques were used for interpretation of complex fermentation data, as L. plantarum is adapted to nutrient-rich environments and only grows in media supplemented with vitamins and amino acids. (i) Based on experimental input and output fluxes, maximal ATP production was estimated and related to growth rate. (ii) Optimization of ATP production further identified amino acid catabolic pathways that were not previously associated with free-energy metabolism. (iii) Genome-scale elementary flux mode analysis identified 28 potential futile cycles. (iv) Flux variability analysis supplemented the elementary mode analysis in identifying parallel pathways, e.g. pathways with identical end products but different co-factor usage. Strongly increased flexibility in the metabolic network was observed when strict coupling between catabolic ATP production and anabolic consumption was relaxed. These results illustrate how a genome-scale metabolic model and associated constraint-based modeling techniques can be used to analyze the physiology of growth on a complex medium rather than a minimal salts medium. However, optimization of biomass formation using the Flux Balance Analysis approach, reported to successfully predict growth rate and by product formation in Escherichia coli and Saccharomyces cerevisiae, predicted too high biomass yields that were incompatible with the observed lactate production. The reason is that this approach assumes optimal efficiency of substrate to biomass conversion, and can therefore not predict the metabolically inefficient lactate formation.

To the extent possible under law, all copyright and related or neighbouring rights to this encoded model have been dedicated to the public domain worldwide. Please refer to CC0 Public Domain Dedication for more information.
Publication: Analysis of growth of Lactobacillus plantarum WCFS1 on a complex medium using a genome-scale metabolic model. | Bas Teusink, Anne Wiersma, Douwe Molenaar, Christof Francke, Willem M de Vos, Roland J Siezen, Eddy J Smid | The Journal of biological chemistry , 12/ 2006 , Volume 281 , Issue 52 , pages: 40041-40048 , PubMed ID: 17062565

Format: SBML (L3V1)

Annotations: is (1 statement); BioModels Database MODEL1507180045; hasProperty (1 statement); Mathematical Modelling Ontology Constraint-based model